Curated chemical-gene interactions, Comparative Toxicogenomics Database
Organism: Homo sapiens

The compound results in increased expression of mRNA:
- CCL5, CXCL10, CXCL8, IFIT2, IFNB1, IRF7, ISG15, RSAD2, TNF (PMID 32796029)

The compound results in increased phosphorylation of protein:
- STAT1, TBK1 (PMID 32796029)

The compound results in increased expression of protein:
- ISG15 (PMID 32796029)

Interactions in context:
- CD14 protein affects the reaction [the compound results in increased expression of IFIT2 mRNA] (PMID 32796029)
- BI605906 inhibits the reaction [the compound results in increased expression of CXCL8 mRNA] (PMID 32796029)
- MRT67307 promotes the reaction [the compound results in increased expression of CXCL8 mRNA] (PMID 32796029)
- takinib inhibits the reaction [the compound results in increased expression of CXCL8 mRNA] (PMID 32796029)
- BI605906 inhibits the reaction [the compound results in increased expression of IFIT2 mRNA] (PMID 32796029)
- BI605906 inhibits the reaction [the compound results in increased expression of IFIT2 protein] (PMID 32796029)
- MRT67307 inhibits the reaction [the compound results in increased expression of IFIT2 mRNA] (PMID 32796029)
- MYD88 protein affects the reaction [the compound results in increased expression of IFIT2 mRNA] (PMID 32796029)
- takinib inhibits the reaction [the compound results in increased expression of IFIT2 mRNA] (PMID 32796029)
- takinib inhibits the reaction [the compound results in increased expression of IFIT2 protein] (PMID 32796029)
- IFNAR2 protein affects the reaction [the compound results in increased expression of ISG15 protein] (PMID 32796029)
- BI605906 inhibits the reaction [the compound results in increased expression of IFNB1 mRNA] (PMID 32796029)
- Chlorpromazine promotes the reaction [the compound results in increased expression of IFNB1 mRNA] (PMID 32796029)
- MRT67307 inhibits the reaction [the compound results in increased expression of IFNB1 mRNA] (PMID 32796029)
- MYD88 protein affects the reaction [the compound results in increased expression of IFNB1 mRNA] (PMID 32796029)
- takinib inhibits the reaction [the compound results in increased expression of IFNB1 mRNA] (PMID 32796029)
- IRF3 protein affects the reaction [the compound results in increased expression of ISG15 protein] (PMID 32796029)
- MRT67307 inhibits the reaction [the compound results in increased expression of ISG15 protein] (PMID 32796029)
- MYD88 protein affects the reaction [the compound results in increased expression of ISG15 protein] (PMID 32796029)

Effects on cell and tissue processes:
- [Tetrachlorodibenzodioxin results in increased macrophage differentiation] inhibits the reaction [the compound results in increased expression of CXCL10 mRNA], in THP-1 Cells (PMID 32796029)
- [Tetrachlorodibenzodioxin results in increased macrophage differentiation] inhibits the reaction [the compound results in increased expression of IFIT2 mRNA], in THP-1 Cells (PMID 32796029)
- [Tetrachlorodibenzodioxin results in increased macrophage differentiation] inhibits the reaction [the compound results in increased expression of IFNB1 mRNA], in THP-1 Cells (PMID 32796029)
- [Tetrachlorodibenzodioxin results in increased macrophage differentiation] inhibits the reaction [the compound results in increased expression of IRF7 mRNA], in THP-1 Cells (PMID 32796029)
- [Tetrachlorodibenzodioxin results in increased macrophage differentiation] inhibits the reaction [the compound results in increased expression of ISG15 mRNA], in THP-1 Cells (PMID 32796029)
- [Tetrachlorodibenzodioxin results in increased macrophage differentiation] inhibits the reaction [the compound results in increased expression of ISG15 protein], in THP-1 Cells (PMID 32796029)
- [Tetrachlorodibenzodioxin results in increased macrophage differentiation] inhibits the reaction [the compound results in increased expression of RSAD2 mRNA], in THP-1 Cells (PMID 32796029)

Compound: PAM2-CSK4 (MeSH C000711848)
